One subsystem of Sco-GEM, a genome-scale metabolic model of Streptomyces coelicolor A3(2): 133 reactions and 28 genes.
The model file names no subsystems; reactions are grouped by the subsystem or pathway that their identifiers have in BiGG, VMH, KEGG or MetaCyc, so a group may be only a fragment of its pathway.

1. acyl-(acyl carrier protein):phosphate acyltransferase (C12:0)
   Dodecanoyl-[acyl-carrier protein] + H+ + Phosphate => acyl carrier protein + Dodecanoly-phosphate (n-C12:0)  (cytoplasm)

2. 2-Methyl-butanoyl-CoA-ACP transacylase, EC 2.3.1.180
   2-Methylbutanoyl-CoA + acyl carrier protein <=> Ante-isovaleryl-ACP (ante-iso-C5:0ACP) + CoA  (cytoplasm)
   Genes: (SCO1271 or SCO2388 or SCO6564) and (acpP [SCO2389] or SCF11.29c [SCO0549] or 2SCG18.14c [SCO1267] or 2SCG18.19c [SCO1272])

3. Isobutiryl-CoA-ACP transacylase, EC 2.3.1.180
   acyl carrier protein + Isobutyryl-CoA <=> CoA + Isobutyryl-ACP (iso-C4:0ACP)  (cytoplasm)
   Genes: (SCO1271 or SCO2388 or SCO6564) and (acpP [SCO2389] or SCF11.29c [SCO0549] or 2SCG18.14c [SCO1267] or 2SCG18.19c [SCO1272])

4. Isovaleryl-CoA-ACP transacylase, EC 2.3.1.180
   acyl carrier protein + Isovaleryl-CoA <=> CoA + Isovaleryl-ACP (iso-C5:0ACP)  (cytoplasm)
   Genes: (SCO1271 or SCO2388 or SCO6564) and (acpP [SCO2389] or SCF11.29c [SCO0549] or 2SCG18.14c [SCO1267] or 2SCG18.19c [SCO1272])

5. acyl-phosphate:glycerol-3-phosphate acyltransferase (C12:0)
   Dodecanoly-phosphate (n-C12:0) + Glycerol 3-phosphate => 1-dodecanoyl-sn-glycerol 3-phosphate + H+ + Phosphate  (cytoplasm)

6. 1-tetradecanoyl-sn-glycerol 3-phosphate O-acyltransferase (n-C12:0), EC 2.3.1.51
   1-dodecanoyl-sn-glycerol 3-phosphate + Dodecanoyl-[acyl-carrier protein] => acyl carrier protein + 1,2-didodecanoyl-sn-glycerol 3-phosphate  (cytoplasm)
   Genes: SCM10.08c [SCO0920] or 2SCG4.01 [SCO1085] or 2SCG1.03 [SCO1228] or SCL24.02 [SCO1566] or 2SCI34.12c [SCO1759] or SC6E10.16c [SCO2122]

7. CDP-diacylglycerol synthetase (n-C12:0), EC 2.7.7.41
   CTP + H+ + 1,2-didodecanoyl-sn-glycerol 3-phosphate => CDP-1,2-didodecanoylglycerol + Diphosphate  (cytoplasm)
   Genes: SC6A9.39c [SCO5628]

8. cardiolipin synthase II (n-C12:0), EC 2.7.8.41
   CDP-1,2-didodecanoylglycerol + Phosphatidylglycerol (didodecanoyl, n-C12:0) => cardiolipin (tetradodecanoyl, n-C12:0) + CMP + H+  (cytoplasm)
   Genes: SC1A8A.09c [SCO1389]

9. cardiolipin synthase (n-C12:0)
   2 Phosphatidylglycerol (didodecanoyl, n-C12:0) <=> cardiolipin (tetradodecanoyl, n-C12:0) + Glycerol  (cytoplasm)
   Genes: SC3A4.07c [SCO7081]

10. cardiolipin synthase (n-C14:0)
   2 Phosphatidylglycerol (ditetradecanoyl, n-C14:0) <=> cardiolipin (tetratetradecanoyl, n-C14:0) + Glycerol  (cytoplasm)
   Genes: SC3A4.07c [SCO7081]

11. cardiolipin synthase (n-C14:1)
   2 Phosphatidylglycerol (ditetradec-7-enoyl, n-C14:1) <=> cardiolipin (tetratetradec-7-enoyl, n-C14:1) + Glycerol  (cytoplasm)
   Genes: SC3A4.07c [SCO7081]

12. cardiolipin synthase (n-C15:0)
   2 Phosphatidylglycerol (dipentadecanoyl, n-C15:0) <=> cardiolipin (tetrapentadecanoyl, n-C15:0) + Glycerol  (cytoplasm)
   Genes: SC3A4.07c [SCO7081]

13. cardiolipin synthase (n-C16:0)
   2 Phosphatidylglycerol (dihexadecanoyl, n-C16:0) <=> cardiolipin (tetrahexadecanoyl, n-C16:0) + Glycerol  (cytoplasm)
   Genes: SC3A4.07c [SCO7081]

14. cardiolipin synthase (n-C16:1)
   2 Phosphatidylglycerol (dihexadec-9-enoyl, n-C16:1) <=> cardiolipin (tetrahexadec-9-enoyl, n-C16:1) + Glycerol  (cytoplasm)
   Genes: SC3A4.07c [SCO7081]

15. cardiolipin synthase (n-C17:0)
   2 Phosphatidylglycerol (diheptadecanoyl, n-C17:0) <=> cardiolipin (tetraheptadecanoyl, n-C17:0) + Glycerol  (cytoplasm)
   Genes: SC3A4.07c [SCO7081]

16. cardiolipin synthase (n-C18:0)
   2 Phosphatidylglycerol (dioctadecanoyl, n-C18:0) <=> cardiolipin (tetraoctadecanoyl, n-C18:0) + Glycerol  (cytoplasm)
   Genes: SC3A4.07c [SCO7081]

17. cardiolipin synthase (n-C18:1)
   2 Phosphatidylglycerol (dioctadec-11-enoyl, n-C18:1) <=> cardiolipin (tetraoctadec-11-enoyl, n-C18:1) + Glycerol  (cytoplasm)
   Genes: SC3A4.07c [SCO7081]

18. cardiolipin synthase (ante-iso-C15:0)
   2 Phosphatidylglycerol (diante-isopentadecanoyl, ante-iso-C15:0) <=> cardiolipin (ante-isotetrapentadecanoyl, ante-iso-C15:0) + Glycerol  (cytoplasm)
   Genes: SC3A4.07c [SCO7081]

19. cardiolipin synthase (ante-iso-C17:0)
   2 Phosphatidylglycerol (diante-isoheptadecanoyl, ante-iso-C17:0) <=> cardiolipin (ante-isotetraheptadecanoyl, ante-iso-C17:0) + Glycerol  (cytoplasm)
   Genes: SC3A4.07c [SCO7081]

20. cardiolipin synthase (iso-C14:0)
   2 Phosphatidylglycerol (diisotetradecanoyl, iso-C14:0) <=> cardiolipin (isotetratetradecanoyl, iso-C14:0) + Glycerol  (cytoplasm)
   Genes: SC3A4.07c [SCO7081]

21. cardiolipin synthase (iso-C15:0)
   2 Phosphatidylglycerol (diisopentadecanoyl, iso-C15:0) <=> cardiolipin (isotetrapentadecanoyl, iso-C15:0) + Glycerol  (cytoplasm)
   Genes: SC3A4.07c [SCO7081]

22. cardiolipin synthase (iso-C16:0)
   2 Phosphatidylglycerol (diisohexadecanoyl, iso-C16:0) <=> cardiolipin (isotetrahexadecanoyl, iso-C16:0) + Glycerol  (cytoplasm)
   Genes: SC3A4.07c [SCO7081]

23. cardiolipin synthase (iso-C17:0)
   2 Phosphatidylglycerol (diisoheptadecanoyl, iso-C17:0) <=> cardiolipin (isotetraheptadecanoyl, iso-C17:0) + Glycerol  (cytoplasm)
   Genes: SC3A4.07c [SCO7081]

24. cardiolipin synthase (iso-C18:0)
   2 Phosphatidylglycerol (diisooctadecanoyl, iso-C18:0) <=> cardiolipin (isotetraoctadecanoyl, iso-C18:0) + Glycerol  (cytoplasm)
   Genes: SC3A4.07c [SCO7081]

25. Phosphatidylglycerol synthase (n-C12:0), EC 2.7.8.5
   CDP-1,2-didodecanoylglycerol + Glycerol 3-phosphate => CMP + H+ + Phosphatidylglycerophosphate (didodecanoyl, n-C12:0)  (cytoplasm)
   Genes: SCL2.17c [SCO1527] or pgsA [SCO5753]

26. Phosphatidylserine syntase (n-C12:0), EC 2.7.8.8
   CDP-1,2-didodecanoylglycerol + L-Serine => CMP + H+ + phosphatidylserine (didodecanoyl, n-C12:0)  (cytoplasm)
   Genes: SC9C7.03c [SCO6467]

27. Phosphatidylserine decarboxylase (n-C12:0), EC 4.1.1.65
   H+ + phosphatidylserine (didodecanoyl, n-C12:0) => CO2 + phosphatidylethanolamine (didodecanoyl, n-C12:0)  (cytoplasm)
   Genes: SC9C7.04c [SCO6468]

28. Phosphatidate phosphatase (n-C12:0), EC 3.1.3.4
   H2O + 1,2-didodecanoyl-sn-glycerol 3-phosphate => 1,2-Diacyl-sn-glycerol (didodecanoyl, n-C12:0) + Phosphate  (cytoplasm)

29. acylphosphatase (C12:0), EC 3.6.1.7
   Dodecanoly-phosphate (n-C12:0) + H2O => Dodecanoate (n-C12:0) + 2 H+ + Phosphate  (cytoplasm)
   Genes: SC7A1.20 [SCO5576]

30. acyl-(acyl carrier protein):phosphate acyltransferase (C14:0)
   H+ + Tetradecanoyl-[acp] + Phosphate => acyl carrier protein + Tetradecanoyl-phosphate (n-C14:0)  (cytoplasm)

31. acyl-phosphate:glycerol-3-phosphate acyltransferase (C14:0)
   Glycerol 3-phosphate + Tetradecanoyl-phosphate (n-C14:0) => 1-tetradecanoyl-sn-glycerol 3-phosphate + H+ + Phosphate  (cytoplasm)

32. 1-tetradecanoyl-sn-glycerol 3-phosphate O-acyltransferase (n-C14:0), EC 2.3.1.51
   1-tetradecanoyl-sn-glycerol 3-phosphate + Tetradecanoyl-[acp] => acyl carrier protein + 1,2-ditetradecanoyl-sn-glycerol 3-phosphate  (cytoplasm)
   Genes: SCM10.08c [SCO0920] or 2SCG4.01 [SCO1085] or 2SCG1.03 [SCO1228] or SCL24.02 [SCO1566] or 2SCI34.12c [SCO1759] or SC6E10.16c [SCO2122]

33. CDP-diacylglycerol synthetase (n-C14:0), EC 2.7.7.41
   CTP + H+ + 1,2-ditetradecanoyl-sn-glycerol 3-phosphate => CDP-1,2-ditetradecanoylglycerol + Diphosphate  (cytoplasm)
   Genes: SC6A9.39c [SCO5628]

34. cardiolipin synthase II (n-C14:0), EC 2.7.8.41
   CDP-1,2-ditetradecanoylglycerol + Phosphatidylglycerol (ditetradecanoyl, n-C14:0) => cardiolipin (tetratetradecanoyl, n-C14:0) + CMP + H+  (cytoplasm)
   Genes: SC1A8A.09c [SCO1389]

35. Phosphatidylglycerol synthase (n-C14:0), EC 2.7.8.5
   CDP-1,2-ditetradecanoylglycerol + Glycerol 3-phosphate => CMP + H+ + Phosphatidylglycerophosphate (ditetradecanoyl, n-C14:0)  (cytoplasm)
   Genes: SCL2.17c [SCO1527] or pgsA [SCO5753]

36. Phosphatidylserine syntase (n-C14:0), EC 2.7.8.8
   CDP-1,2-ditetradecanoylglycerol + L-Serine => CMP + H+ + phosphatidylserine (ditetradecanoyl, n-C14:0)  (cytoplasm)
   Genes: SC9C7.03c [SCO6467]

37. Phosphatidylserine decarboxylase (n-C14:0), EC 4.1.1.65
   H+ + phosphatidylserine (ditetradecanoyl, n-C14:0) => CO2 + phosphatidylethanolamine (ditetradecanoyl, n-C14:0)  (cytoplasm)
   Genes: SC9C7.04c [SCO6468]

38. Phosphatidate phosphatase (n-C14:0), EC 3.1.3.4
   H2O + 1,2-ditetradecanoyl-sn-glycerol 3-phosphate => 1,2-Diacyl-sn-glycerol (ditetradecanoyl, n-C14:0) + Phosphate  (cytoplasm)

39. acylphosphatase (C14:0), EC 3.6.1.7
   H2O + Tetradecanoyl-phosphate (n-C14:0) => 2 H+ + Phosphate + tetradecanoate (n-C14:0)  (cytoplasm)
   Genes: SC7A1.20 [SCO5576]

40. acyl-(acyl carrier protein):phosphate acyltransferase (C14:1)
   H+ + Phosphate + cis-tetradec-7-enoyl-[acyl-carrier protein] (n-C14:1) => acyl carrier protein + Tetradecanoyl-phosphate (n-C14:1)  (cytoplasm)

41. acyl-phosphate:glycerol-3-phosphate acyltransferase (C14:1)
   Glycerol 3-phosphate + Tetradecanoyl-phosphate (n-C14:1) => 1-tetradec-7-enoyl-sn-glycerol 3-phosphate + H+ + Phosphate  (cytoplasm)

42. 1-tetradec-7-enoyl-sn-glycerol 3-phosphate O-acyltransferase (n-C14:1), EC 2.3.1.51
   1-tetradec-7-enoyl-sn-glycerol 3-phosphate + cis-tetradec-7-enoyl-[acyl-carrier protein] (n-C14:1) => acyl carrier protein + 1,2-ditetradec-7-enoyl-sn-glycerol 3-phosphate  (cytoplasm)
   Genes: SCM10.08c [SCO0920] or 2SCG4.01 [SCO1085] or 2SCG1.03 [SCO1228] or SCL24.02 [SCO1566] or 2SCI34.12c [SCO1759] or SC6E10.16c [SCO2122]

43. CDP-diacylglycerol synthetase (n-C14:1), EC 2.7.7.41
   CTP + H+ + 1,2-ditetradec-7-enoyl-sn-glycerol 3-phosphate => CDP-1,2-ditetradec-7-enoylglycerol + Diphosphate  (cytoplasm)
   Genes: SC6A9.39c [SCO5628]

44. cardiolipin synthase II (n-C14:1), EC 2.7.8.41
   CDP-1,2-ditetradec-7-enoylglycerol + Phosphatidylglycerol (ditetradec-7-enoyl, n-C14:1) => cardiolipin (tetratetradec-7-enoyl, n-C14:1) + CMP + H+  (cytoplasm)
   Genes: SC1A8A.09c [SCO1389]

45. Phosphatidylglycerol synthase (n-C14:1), EC 2.7.8.5
   CDP-1,2-ditetradec-7-enoylglycerol + Glycerol 3-phosphate => CMP + H+ + Phosphatidylglycerophosphate (ditetradec-7-enoyl, n-C14:1)  (cytoplasm)
   Genes: SCL2.17c [SCO1527] or pgsA [SCO5753]

46. Phosphatidylserine syntase (n-C14:1), EC 2.7.8.8
   CDP-1,2-ditetradec-7-enoylglycerol + L-Serine => CMP + H+ + phosphatidylserine (ditetradec-7-enoyl, n-C14:1)  (cytoplasm)
   Genes: SC9C7.03c [SCO6467]

47. Phosphatidylserine decarboxylase (n-C14:1), EC 4.1.1.65
   H+ + phosphatidylserine (ditetradec-7-enoyl, n-C14:1) => CO2 + phosphatidylethanolamine (ditetradec-7-enoyl, n-C14:1)  (cytoplasm)
   Genes: SC9C7.04c [SCO6468]

48. Phosphatidate phosphatase (n-C14:1), EC 3.1.3.4
   H2O + 1,2-ditetradec-7-enoyl-sn-glycerol 3-phosphate => 1,2-Diacyl-sn-glycerol (ditetradec-7-enoyl, n-C14:1) + Phosphate  (cytoplasm)

49. acylphosphatase (C14:1), EC 3.6.1.7
   H2O + Tetradecanoyl-phosphate (n-C14:1) => 2 H+ + Phosphate + tetradecenoate (n-C14:1)  (cytoplasm)
   Genes: SC7A1.20 [SCO5576]

50. acyl-(acyl carrier protein):phosphate acyltransferase (C16:0)
   H+ + Hexadecanoyl-[acp] + Phosphate => acyl carrier protein + Hexadecanoyl-phosphate (n-C16:0)  (cytoplasm)

51. acyl-phosphate:glycerol-3-phosphate acyltransferase (C16:0)
   Glycerol 3-phosphate + Hexadecanoyl-phosphate (n-C16:0) => 1-hexadecanoyl-sn-glycerol 3-phosphate + H+ + Phosphate  (cytoplasm)

52. 1-hexadecanoyl-sn-glycerol 3-phosphate O-acyltransferase (n-C16:0), EC 2.3.1.51
   1-hexadecanoyl-sn-glycerol 3-phosphate + Hexadecanoyl-[acp] => acyl carrier protein + 1,2-dihexadecanoyl-sn-glycerol 3-phosphate  (cytoplasm)
   Genes: SCM10.08c [SCO0920] or 2SCG4.01 [SCO1085] or 2SCG1.03 [SCO1228] or SCL24.02 [SCO1566] or 2SCI34.12c [SCO1759] or SC6E10.16c [SCO2122]

53. CDP-diacylglycerol synthetase (n-C16:0), EC 2.7.7.41
   CTP + H+ + 1,2-dihexadecanoyl-sn-glycerol 3-phosphate => CDP-1,2-dihexadecanoylglycerol + Diphosphate  (cytoplasm)
   Genes: SC6A9.39c [SCO5628]

54. cardiolipin synthase II (n-C16:0), EC 2.7.8.41
   CDP-1,2-dihexadecanoylglycerol + Phosphatidylglycerol (dihexadecanoyl, n-C16:0) => cardiolipin (tetrahexadecanoyl, n-C16:0) + CMP + H+  (cytoplasm)
   Genes: SC1A8A.09c [SCO1389]

55. Phosphatidylglycerol synthase (n-C16:0), EC 2.7.8.5
   CDP-1,2-dihexadecanoylglycerol + Glycerol 3-phosphate => CMP + H+ + Phosphatidylglycerophosphate (dihexadecanoyl, n-C16:0)  (cytoplasm)
   Genes: SCL2.17c [SCO1527] or pgsA [SCO5753]

56. Phosphatidylserine syntase (n-C16:0), EC 2.7.8.8
   CDP-1,2-dihexadecanoylglycerol + L-Serine => CMP + H+ + phosphatidylserine (dihexadecanoyl, n-C16:0)  (cytoplasm)
   Genes: SC9C7.03c [SCO6467]

57. Phosphatidylserine decarboxylase (n-C16:0), EC 4.1.1.65
   H+ + phosphatidylserine (dihexadecanoyl, n-C16:0) => CO2 + phosphatidylethanolamine (dihexadecanoyl, n-C16:0)  (cytoplasm)
   Genes: SC9C7.04c [SCO6468]

58. Phosphatidate phosphatase (n-C16:0), EC 3.1.3.4
   H2O + 1,2-dihexadecanoyl-sn-glycerol 3-phosphate => 1,2-Diacyl-sn-glycerol (dihexadecanoyl, n-C16:0) + Phosphate  (cytoplasm)

59. acylphosphatase (C16:0), EC 3.6.1.7
   H2O + Hexadecanoyl-phosphate (n-C16:0) => 2 H+ + Hexadecanoate (n-C16:0) + Phosphate  (cytoplasm)
   Genes: SC7A1.20 [SCO5576]

60. acyl-(acyl carrier protein):phosphate acyltransferase (C16:1)
   H+ + cis-hexadec-9-enoyl-[acyl-carrier protein] (n-C16:1) + Phosphate => acyl carrier protein + Hexadecanoyl-phosphate (n-C16:1)  (cytoplasm)

61. acyl-phosphate:glycerol-3-phosphate acyltransferase (C16:1)
   Glycerol 3-phosphate + Hexadecanoyl-phosphate (n-C16:1) => 1-hexadec-9-enoyl-sn-glycerol 3-phosphate + H+ + Phosphate  (cytoplasm)

62. 1-hexadec-7-enoyl-sn-glycerol 3-phosphate O-acyltransferase (n-C16:1), EC 2.3.1.51
   1-hexadec-9-enoyl-sn-glycerol 3-phosphate + cis-hexadec-9-enoyl-[acyl-carrier protein] (n-C16:1) => acyl carrier protein + 1,2-dihexadec-9-enoyl-sn-glycerol 3-phosphate  (cytoplasm)
   Genes: SCM10.08c [SCO0920] or 2SCG4.01 [SCO1085] or 2SCG1.03 [SCO1228] or SCL24.02 [SCO1566] or 2SCI34.12c [SCO1759] or SC6E10.16c [SCO2122]

63. CDP-diacylglycerol synthetase (n-C16:1), EC 2.7.7.41
   CTP + H+ + 1,2-dihexadec-9-enoyl-sn-glycerol 3-phosphate => CDP-1,2-dihexadec-9-enoylglycerol + Diphosphate  (cytoplasm)
   Genes: SC6A9.39c [SCO5628]

64. cardiolipin synthase II (n-C16:1), EC 2.7.8.41
   CDP-1,2-dihexadec-9-enoylglycerol + Phosphatidylglycerol (dihexadec-9-enoyl, n-C16:1) => cardiolipin (tetrahexadec-9-enoyl, n-C16:1) + CMP + H+  (cytoplasm)
   Genes: SC1A8A.09c [SCO1389]

65. Phosphatidylglycerol synthase (n-C16:1), EC 2.7.8.5
   CDP-1,2-dihexadec-9-enoylglycerol + Glycerol 3-phosphate => CMP + H+ + Phosphatidylglycerophosphate (dihexadec-9-enoyl, n-C16:1)  (cytoplasm)
   Genes: SCL2.17c [SCO1527] or pgsA [SCO5753]

66. Phosphatidylserine syntase (n-C16:1), EC 2.7.8.8
   CDP-1,2-dihexadec-9-enoylglycerol + L-Serine => CMP + H+ + phosphatidylserine (dihexadec-9-enoyl, n-C16:1)  (cytoplasm)
   Genes: SC9C7.03c [SCO6467]

67. Phosphatidylserine decarboxylase (n-C16:1), EC 4.1.1.65
   H+ + phosphatidylserine (dihexadec-9-enoyl, n-C16:1) => CO2 + phosphatidylethanolamine (dihexadec-9enoyl, n-C16:1)  (cytoplasm)
   Genes: SC9C7.04c [SCO6468]

68. Phosphatidate phosphatase (n-C16:1), EC 3.1.3.4
   H2O + 1,2-dihexadec-9-enoyl-sn-glycerol 3-phosphate => 1,2-Diacyl-sn-glycerol (dihexadec-9-enoyl, n-C16:1) + Phosphate  (cytoplasm)

69. acylphosphatase (C16:1), EC 3.6.1.7
   H2O + Hexadecanoyl-phosphate (n-C16:1) => 2 H+ + Hexadecenoate (n-C16:1) + Phosphate  (cytoplasm)
   Genes: SC7A1.20 [SCO5576]

70. acyl-(acyl carrier protein):phosphate acyltransferase (C18:0)
   H+ + Octadecanoyl-ACP (n-C18:0ACP) + Phosphate => acyl carrier protein + Octadecanoyl-phosphate (n-C18:0)  (cytoplasm)

71. acyl-phosphate:glycerol-3-phosphate acyltransferase (C18:0)
   Glycerol 3-phosphate + Octadecanoyl-phosphate (n-C18:0) => 1-octadecanoyl-sn-glycerol 3-phosphate + H+ + Phosphate  (cytoplasm)

72. 1-octadecanoyl-sn-glycerol 3-phosphate O-acyltransferase (n-C18:0), EC 2.3.1.51
   1-octadecanoyl-sn-glycerol 3-phosphate + Octadecanoyl-ACP (n-C18:0ACP) => acyl carrier protein + 1,2-dioctadecanoyl-sn-glycerol 3-phosphate  (cytoplasm)
   Genes: SCM10.08c [SCO0920] or 2SCG4.01 [SCO1085] or 2SCG1.03 [SCO1228] or SCL24.02 [SCO1566] or 2SCI34.12c [SCO1759] or SC6E10.16c [SCO2122]

73. CDP-diacylglycerol synthetase (n-C18:0), EC 2.7.7.41
   CTP + H+ + 1,2-dioctadecanoyl-sn-glycerol 3-phosphate => CDP-1,2-dioctadecanoylglycerol + Diphosphate  (cytoplasm)
   Genes: SC6A9.39c [SCO5628]

74. cardiolipin synthase II (n-C18:0), EC 2.7.8.41
   CDP-1,2-dioctadecanoylglycerol + Phosphatidylglycerol (dioctadecanoyl, n-C18:0) => cardiolipin (tetraoctadecanoyl, n-C18:0) + CMP + H+  (cytoplasm)
   Genes: SC1A8A.09c [SCO1389]

75. Phosphatidylglycerol synthase (n-C18:0), EC 2.7.8.5
   CDP-1,2-dioctadecanoylglycerol + Glycerol 3-phosphate => CMP + H+ + Phosphatidylglycerophosphate (dioctadecanoyl, n-C18:0)  (cytoplasm)
   Genes: SCL2.17c [SCO1527] or pgsA [SCO5753]

76. Phosphatidylserine syntase (n-C18:0), EC 2.7.8.8
   CDP-1,2-dioctadecanoylglycerol + L-Serine => CMP + H+ + phosphatidylserine (dioctadecanoyl, n-C18:0)  (cytoplasm)
   Genes: SC9C7.03c [SCO6467]

77. Phosphatidylserine decarboxylase (n-C18:0), EC 4.1.1.65
   H+ + phosphatidylserine (dioctadecanoyl, n-C18:0) => CO2 + phosphatidylethanolamine (dioctadecanoyl, n-C18:0)  (cytoplasm)
   Genes: SC9C7.04c [SCO6468]

78. Phosphatidate phosphatase (n-C18:0), EC 3.1.3.4
   H2O + 1,2-dioctadecanoyl-sn-glycerol 3-phosphate => 1,2-Diacyl-sn-glycerol (dioctadecanoyl, n-C18:0) + Phosphate  (cytoplasm)

79. acylphosphatase (C18:0), EC 3.6.1.7
   H2O + Octadecanoyl-phosphate (n-C18:0) => 2 H+ + octadecanoate (n-C18:0) + Phosphate  (cytoplasm)
   Genes: SC7A1.20 [SCO5576]

80. acyl-(acyl carrier protein):phosphate acyltransferase (C18:1)
   H+ + cis-octadec-11-enoyl-[acyl-carrier protein] (n-C18:1) + Phosphate => acyl carrier protein + Octadecanoyl-phosphate (n-C18:1)  (cytoplasm)

81. acyl-phosphate:glycerol-3-phosphate acyltransferase (C18:1)
   Glycerol 3-phosphate + Octadecanoyl-phosphate (n-C18:1) => 1-octadec-11-enoyl-sn-glycerol 3-phosphate + H+ + Phosphate  (cytoplasm)

82. 1-octadec-7-enoyl-sn-glycerol 3-phosphate O-acyltransferase (n-C18:1), EC 2.3.1.51
   1-octadec-11-enoyl-sn-glycerol 3-phosphate + cis-octadec-11-enoyl-[acyl-carrier protein] (n-C18:1) => acyl carrier protein + 1,2-dioctadec-11-enoyl-sn-glycerol 3-phosphate  (cytoplasm)
   Genes: SCM10.08c [SCO0920] or 2SCG4.01 [SCO1085] or 2SCG1.03 [SCO1228] or SCL24.02 [SCO1566] or 2SCI34.12c [SCO1759] or SC6E10.16c [SCO2122]

83. CDP-diacylglycerol synthetase (n-C18:1), EC 2.7.7.41
   CTP + H+ + 1,2-dioctadec-11-enoyl-sn-glycerol 3-phosphate => CDP-1,2-dioctadec-11-enoylglycerol + Diphosphate  (cytoplasm)
   Genes: SC6A9.39c [SCO5628]

84. cardiolipin synthase II (n-C18:1), EC 2.7.8.41
   CDP-1,2-dioctadec-11-enoylglycerol + Phosphatidylglycerol (dioctadec-11-enoyl, n-C18:1) => cardiolipin (tetraoctadec-11-enoyl, n-C18:1) + CMP + H+  (cytoplasm)
   Genes: SC1A8A.09c [SCO1389]

85. Phosphatidylglycerol synthase (n-C18:1), EC 2.7.8.5
   CDP-1,2-dioctadec-11-enoylglycerol + Glycerol 3-phosphate => CMP + H+ + Phosphatidylglycerophosphate (dioctadec-11-enoyl, n-C18:1)  (cytoplasm)
   Genes: SCL2.17c [SCO1527] or pgsA [SCO5753]

86. Phosphatidylserine syntase (n-C18:1), EC 2.7.8.8
   CDP-1,2-dioctadec-11-enoylglycerol + L-Serine => CMP + H+ + phosphatidylserine (dioctadec-11-enoyl, n-C18:1)  (cytoplasm)
   Genes: SC9C7.03c [SCO6467]

87. phosphatidylserine decarboxylase, EC 4.1.1.65
   H+ + phosphatidylserine (dioctadec-11-enoyl, n-C18:1) => CO2 + L-1-PHOSPHATIDYL-ETHANOLAMINE  (cytoplasm)
   Genes: SC9C7.04c [SCO6468]

88. Phosphatidylserine decarboxylase (n-C18:1), EC 4.1.1.65
   H+ + phosphatidylserine (dioctadec-11-enoyl, n-C18:1) => CO2 + phosphatidylethanolamine (dioctadec-11-enoyl, n-C18:1)  (cytoplasm)
   Genes: SC9C7.04c [SCO6468]

89. Phosphatidate phosphatase (n-C18:1), EC 3.1.3.4
   H2O + 1,2-dioctadec-11-enoyl-sn-glycerol 3-phosphate => 1,2-Diacyl-sn-glycerol (dioctadec-11-enoyl, n-C18:1) + Phosphate  (cytoplasm)

90. acylphosphatase (C18:1), EC 3.6.1.7
   H2O + Octadecanoyl-phosphate (n-C18:1) => 2 H+ + octadecenoate (n-C18:1) + Phosphate  (cytoplasm)
   Genes: SC7A1.20 [SCO5576]

91. CDP-diacylglycerol synthetase (n-C15:0), EC 2.7.7.41
   CTP + H+ + 1,2-dipentadecanoyl-sn-glycerol 3-phosphate => CDP-1,2-dipentadecanoylglycerol + Diphosphate  (cytoplasm)
   Genes: SC6A9.39c [SCO5628]

92. cardiolipin synthase II (n-C15:0), EC 2.7.8.41
   CDP-1,2-dipentadecanoylglycerol + Phosphatidylglycerol (dipentadecanoyl, n-C15:0) => cardiolipin (tetrapentadecanoyl, n-C15:0) + CMP + H+  (cytoplasm)
   Genes: SC1A8A.09c [SCO1389]

93. Phosphatidylglycerol synthase (n-C15:0), EC 2.7.8.5
   CDP-1,2-dipentadecanoylglycerol + Glycerol 3-phosphate => CMP + H+ + Phosphatidylglycerophosphate (dipentadecanoyl, n-C15:0)  (cytoplasm)
   Genes: SCL2.17c [SCO1527] or pgsA [SCO5753]

94. CDP-diacylglycerol synthetase (n-C17:0), EC 2.7.7.41
   CTP + H+ + 1,2-diheptadecanoyl-sn-glycerol 3-phosphate => CDP-1,2-diheptadecanoylglycerol + Diphosphate  (cytoplasm)
   Genes: SC6A9.39c [SCO5628]

95. cardiolipin synthase II (n-C17:0), EC 2.7.8.41
   CDP-1,2-diheptadecanoylglycerol + Phosphatidylglycerol (diheptadecanoyl, n-C17:0) => cardiolipin (tetraheptadecanoyl, n-C17:0) + CMP + H+  (cytoplasm)
   Genes: SC1A8A.09c [SCO1389]

96. Phosphatidylglycerol synthase (n-C17:0), EC 2.7.8.5
   CDP-1,2-diheptadecanoylglycerol + Glycerol 3-phosphate => CMP + H+ + Phosphatidylglycerophosphate (diheptadecanoyl, n-C17:0)  (cytoplasm)
   Genes: SCL2.17c [SCO1527] or pgsA [SCO5753]

97. CDP-diacylglycerol synthetase (ante-iso-C15:0), EC 2.7.7.41
   CTP + H+ + 1,2-diante-isopentadecanoyl-sn-glycerol 3-phosphate => CDP-1,2-diante-isopentadecanoylglycerol + Diphosphate  (cytoplasm)
   Genes: SC6A9.39c [SCO5628]

98. cardiolipin synthase II (ante-iso-C15:0), EC 2.7.8.41
   CDP-1,2-diante-isopentadecanoylglycerol + Phosphatidylglycerol (diante-isopentadecanoyl, ante-iso-C15:0) => cardiolipin (ante-isotetrapentadecanoyl, ante-iso-C15:0) + CMP + H+  (cytoplasm)
   Genes: SC1A8A.09c [SCO1389]

99. Phosphatidylglycerol synthase (ante-iso-C15:0), EC 2.7.8.5
   CDP-1,2-diante-isopentadecanoylglycerol + Glycerol 3-phosphate => CMP + H+ + Phosphatidylglycerophosphate (diante-isopentadecanoyl, ante-iso-C15:0)  (cytoplasm)
   Genes: SCL2.17c [SCO1527] or pgsA [SCO5753]

100. CDP-diacylglycerol synthetase (ante-iso-C17:0), EC 2.7.7.41
   CTP + H+ + 1,2-diante-isoheptadecanoyl-sn-glycerol 3-phosphate => CDP-1,2-diante-isoheptadecanoylglycerol + Diphosphate  (cytoplasm)
   Genes: SC6A9.39c [SCO5628]

101. cardiolipin synthase II (ante-iso-C17:0), EC 2.7.8.41
   CDP-1,2-diante-isoheptadecanoylglycerol + Phosphatidylglycerol (diante-isoheptadecanoyl, ante-iso-C17:0) => cardiolipin (ante-isotetraheptadecanoyl, ante-iso-C17:0) + CMP + H+  (cytoplasm)
   Genes: SC1A8A.09c [SCO1389]

102. Phosphatidylglycerol synthase (ante-iso-C17:0), EC 2.7.8.5
   CDP-1,2-diante-isoheptadecanoylglycerol + Glycerol 3-phosphate => CMP + H+ + Phosphatidylglycerophosphate (diante-isoheptadecanoyl, ante-iso-C17:0)  (cytoplasm)
   Genes: SCL2.17c [SCO1527] or pgsA [SCO5753]

103. CDP-diacylglycerol synthetase (iso-C14:0), EC 2.7.7.41
   CTP + H+ + 1,2-diisotetradecanoyl-sn-glycerol 3-phosphate => CDP-1,2-diisotetradecanoylglycerol + Diphosphate  (cytoplasm)
   Genes: SC6A9.39c [SCO5628]

104. cardiolipin synthase II (iso-C14:0), EC 2.7.8.41
   CDP-1,2-diisotetradecanoylglycerol + Phosphatidylglycerol (diisotetradecanoyl, iso-C14:0) => cardiolipin (isotetratetradecanoyl, iso-C14:0) + CMP + H+  (cytoplasm)
   Genes: SC1A8A.09c [SCO1389]

105. Phosphatidylglycerol synthase (iso-C14:0), EC 2.7.8.5
   CDP-1,2-diisotetradecanoylglycerol + Glycerol 3-phosphate => CMP + H+ + Phosphatidylglycerophosphate (diisotetradecanoyl, iso-C14:0)  (cytoplasm)
   Genes: SCL2.17c [SCO1527] or pgsA [SCO5753]

106. CDP-diacylglycerol synthetase (iso-C15:0), EC 2.7.7.41
   CTP + H+ + 1,2-diisopentadecanoyl-sn-glycerol 3-phosphate => CDP-1,2-diisopentadecanoylglycerol + Diphosphate  (cytoplasm)
   Genes: SC6A9.39c [SCO5628]

107. cardiolipin synthase II (iso-C15:0), EC 2.7.8.41
   CDP-1,2-diisopentadecanoylglycerol + Phosphatidylglycerol (diisopentadecanoyl, iso-C15:0) => cardiolipin (isotetrapentadecanoyl, iso-C15:0) + CMP + H+  (cytoplasm)
   Genes: SC1A8A.09c [SCO1389]

108. Phosphatidylglycerol synthase (iso-C15:0), EC 2.7.8.5
   CDP-1,2-diisopentadecanoylglycerol + Glycerol 3-phosphate => CMP + H+ + Phosphatidylglycerophosphate (diisopentadecanoyl, iso-C15:0)  (cytoplasm)
   Genes: SCL2.17c [SCO1527] or pgsA [SCO5753]

109. CDP-diacylglycerol synthetase (iso-C16:0), EC 2.7.7.41
   CTP + H+ + 1,2-diisohexadecanoyl-sn-glycerol 3-phosphate => CDP-1,2-diisohexadecanoylglycerol + Diphosphate  (cytoplasm)
   Genes: SC6A9.39c [SCO5628]

110. cardiolipin synthase II (iso-C16:0), EC 2.7.8.41
   CDP-1,2-diisohexadecanoylglycerol + Phosphatidylglycerol (diisohexadecanoyl, iso-C16:0) => cardiolipin (isotetrahexadecanoyl, iso-C16:0) + CMP + H+  (cytoplasm)
   Genes: SC1A8A.09c [SCO1389]

111. Phosphatidylglycerol synthase (iso-C16:0), EC 2.7.8.5
   CDP-1,2-diisohexadecanoylglycerol + Glycerol 3-phosphate => CMP + H+ + Phosphatidylglycerophosphate (diisohexadecanoyl, iso-C16:0)  (cytoplasm)
   Genes: SCL2.17c [SCO1527] or pgsA [SCO5753]

112. CDP-diacylglycerol synthetase (iso-C17:0), EC 2.7.7.41
   CTP + H+ + 1,2-diisoheptadecanoyl-sn-glycerol 3-phosphate => CDP-1,2-diisoheptadecanoylglycerol + Diphosphate  (cytoplasm)
   Genes: SC6A9.39c [SCO5628]

113. cardiolipin synthase II (iso-C17:0), EC 2.7.8.41
   CDP-1,2-diisoheptadecanoylglycerol + Phosphatidylglycerol (diisoheptadecanoyl, iso-C17:0) => cardiolipin (isotetraheptadecanoyl, iso-C17:0) + CMP + H+  (cytoplasm)
   Genes: SC1A8A.09c [SCO1389]

114. Phosphatidylglycerol synthase (iso-C17:0), EC 2.7.8.5
   CDP-1,2-diisoheptadecanoylglycerol + Glycerol 3-phosphate => CMP + H+ + Phosphatidylglycerophosphate (diisoheptadecanoyl, iso-C17:0)  (cytoplasm)
   Genes: SCL2.17c [SCO1527] or pgsA [SCO5753]

115. CDP-diacylglycerol synthetase (iso-C18:0), EC 2.7.7.41
   CTP + H+ + 1,2-diisooctadecanoyl-sn-glycerol 3-phosphate => CDP-1,2-diisooctadecanoylglycerol + Diphosphate  (cytoplasm)
   Genes: SC6A9.39c [SCO5628]

116. cardiolipin synthase II (iso-C18:0), EC 2.7.8.41
   CDP-1,2-diisooctadecanoylglycerol + Phosphatidylglycerol (diisooctadecanoyl, iso-C18:0) => cardiolipin (isotetraoctadecanoyl, iso-C18:0) + CMP + H+  (cytoplasm)
   Genes: SC1A8A.09c [SCO1389]

117. Phosphatidylglycerol synthase (iso-C18:0), EC 2.7.8.5
   CDP-1,2-diisooctadecanoylglycerol + Glycerol 3-phosphate => CMP + H+ + Phosphatidylglycerophosphate (diisooctadecanoyl, iso-C18:0)  (cytoplasm)
   Genes: SCL2.17c [SCO1527] or pgsA [SCO5753]

118. Glycerophosphodiester phosphodiesterase (Glycerophosphocholine), EC 3.1.4.46
   sn-Glycero-3-phosphocholine + H2O => Choline + Glycerol 3-phosphate + H+  (cytoplasm)
   Genes: 2SCG4.06 [SCO1090] or SC6D7.20c [SCO1419] or SCO1565 or SC3C9.03 [SCO1968] or SCBAC25E3.13c [SCO3976] or SC6A9.06 [SCO5661] or SC5F1.04c [SCO7550]

119. Glycerophosphodiester phosphodiesterase (Glycerophosphocholine), EC 3.1.4.46
   sn-Glycero-3-phosphocholine + H2O => Choline + Glycerol 3-phosphate + H+  (extracellular)
   Genes: 2SCG4.06 [SCO1090] or SC6D7.20c [SCO1419] or SCO1565 or SC3C9.03 [SCO1968] or SCBAC25E3.13c [SCO3976] or SC6A9.06 [SCO5661] or SC5F1.04c [SCO7550]

120. Glycerophosphodiester phosphodiesterase (Glycerophosphoethanolamine), EC 3.1.4.46
   sn-Glycero-3-phosphoethanolamine + H2O => Ethanolamine + Glycerol 3-phosphate + H+  (cytoplasm)
   Genes: 2SCG4.06 [SCO1090] or SC6D7.20c [SCO1419] or SCO1565 or SC3C9.03 [SCO1968] or SCBAC25E3.13c [SCO3976] or SC6A9.06 [SCO5661] or SC5F1.04c [SCO7550]

121. Glycerophosphodiester phosphodiesterase (Glycerophosphoethanolamine), EC 3.1.4.46
   sn-Glycero-3-phosphoethanolamine + H2O => Ethanolamine + Glycerol 3-phosphate + H+  (extracellular)
   Genes: 2SCG4.06 [SCO1090] or SC6D7.20c [SCO1419] or SCO1565 or SC3C9.03 [SCO1968] or SCBAC25E3.13c [SCO3976] or SC6A9.06 [SCO5661] or SC5F1.04c [SCO7550]

122. Glycerophosphodiester phosphodiesterase (Glycerophosphoserine), EC 3.1.4.46
   Glycerophosphoserine + H2O => Glycerol 3-phosphate + H+ + L-Serine  (cytoplasm)
   Genes: 2SCG4.06 [SCO1090] or SC6D7.20c [SCO1419] or SCBAC25E3.13c [SCO3976] or SC6A9.06 [SCO5661]

123. Glycerophosphodiester phosphodiesterase (Glycerophosphoglycerol), EC 3.1.4.46
   Glycerophosphoglycerol + H2O => Glycerol 3-phosphate + Glycerol + H+  (cytoplasm)
   Genes: 2SCG4.06 [SCO1090] or SC6D7.20c [SCO1419] or SCBAC25E3.13c [SCO3976] or SC6A9.06 [SCO5661]

124. Glycerophosphodiester phosphodiesterase (Glycerophosphoinositol), EC 3.1.4.44
   sn-Glycero-3-phospho-1-inositol + H2O => Glycerol 3-phosphate + H+ + myo-Inositol  (cytoplasm)
   Genes: 2SCG4.06 [SCO1090] or SC6D7.20c [SCO1419] or SCBAC25E3.13c [SCO3976] or SC6A9.06 [SCO5661]

125. Phosphatidylserine decarboxylase (n-C15:0), EC 4.1.1.65
   H+ + phosphatidylserine (dipentadecanoyl, n-C15:0) => CO2 + phosphatidylethanolamine (dipentadecanoyl, n-C15:0)  (cytoplasm)
   Genes: SC9C7.04c [SCO6468]

126. Phosphatidylserine decarboxylase (n-C17:0), EC 4.1.1.65
   H+ + phosphatidylserine (diheptadecanoyl, n-C17:0) => CO2 + phosphatidylethanolamine (diheptadecanoyl, n-C17:0)  (cytoplasm)
   Genes: SC9C7.04c [SCO6468]

127. Phosphatidylserine decarboxylase (ante-iso-C15:0), EC 4.1.1.65
   H+ + phosphatidylserine (diante-isopentadecanoyl, ante-iso-C15:0) => CO2 + phosphatidylethanolamine (diante-isopentadecanoyl, ante-iso-C15:0)  (cytoplasm)
   Genes: SC9C7.04c [SCO6468]

128. Phosphatidylserine decarboxylase (ante-iso-C17:0), EC 4.1.1.65
   H+ + phosphatidylserine (diante-isoheptadecanoyl, ante-iso-C17:0) => CO2 + phosphatidylethanolamine (diante-isoheptadecanoyl, ante-iso-C17:0)  (cytoplasm)
   Genes: SC9C7.04c [SCO6468]

129. Phosphatidylserine decarboxylase (iso-C14:0), EC 4.1.1.65
   H+ + phosphatidylserine (diisotetradecanoyl, iso-C14:0) => CO2 + phosphatidylethanolamine (diisotetradecanoyl, iso-C14:0)  (cytoplasm)
   Genes: SC9C7.04c [SCO6468]

130. Phosphatidylserine decarboxylase (iso-C15:0), EC 4.1.1.65
   H+ + phosphatidylserine (diisopentadecanoyl, iso-C15:0) => CO2 + phosphatidylethanolamine (diisopentadecanoyl, iso-C15:0)  (cytoplasm)
   Genes: SC9C7.04c [SCO6468]

131. Phosphatidylserine decarboxylase (iso-C16:0), EC 4.1.1.65
   H+ + phosphatidylserine (diisohexadecanoyl, iso-C16:0) => CO2 + phosphatidylethanolamine (diisohexadecanoyl, iso-C16:0)  (cytoplasm)
   Genes: SC9C7.04c [SCO6468]

132. Phosphatidylserine decarboxylase (iso-C17:0), EC 4.1.1.65
   H+ + phosphatidylserine (diisoheptadecanoyl, iso-C17:0) => CO2 + phosphatidylethanolamine (diisoheptadecanoyl, iso-C17:0)  (cytoplasm)
   Genes: SC9C7.04c [SCO6468]

133. Phosphatidylserine decarboxylase (iso-C18:0), EC 4.1.1.65
   H+ + phosphatidylserine (diisooctadecanoyl, iso-C18:0) => CO2 + phosphatidylethanolamine (diisooctadecanoyl, iso-C18:0)  (cytoplasm)
   Genes: SC9C7.04c [SCO6468]

Genes: SCO1271, SCO2388, SCO6564, acpP, SCF11.29c, 2SCG18.14c, 2SCG18.19c, SCM10.08c, 2SCG4.01, 2SCG1.03, SCL24.02, 2SCI34.12c, SC6E10.16c, SC7A1.20, SC3A4.07c, SC1A8A.09c, SC6A9.39c, 2SCG4.06, SC6D7.20c, SCO1565, SC3C9.03, SCBAC25E3.13c, SC6A9.06, SC5F1.04c, SCL2.17c, pgsA, SC9C7.04c, SC9C7.03c

Subsystem: Glycerophospholipid metabolism